UDP-N-acetyl-alpha-D-glucosamine biosynthesis in Shigella flexneri

Class: Nucleotide-sugar biosynthesis

Sub-pathway: N-acetyl-alpha-D-glucosamine 1-phosphate from alpha-D-glucosamine 6-phosphate (route II)
Step 2 of 2: Bifunctional protein GlmU, gene glmU (SF3810), UniProt Q83IY3, EC 2.7.7.23, 2.3.1.157
  alpha-D-glucosamine 1-phosphate + acetyl-CoA = N-acetyl-alpha-D-glucosamine 1-phosphate + CoA + H(+) [RHEA:13725]
  N-acetyl-alpha-D-glucosamine 1-phosphate + UTP + H(+) = UDP-N-acetyl-alpha-D-glucosamine + diphosphate [RHEA:13509]
  Cofactors: Mg(2+)
  Location: Cytoplasm
  Evidence for the pathway: by sequence model

Sub-pathway: UDP-N-acetyl-alpha-D-glucosamine from N-acetyl-alpha-D-glucosamine 1-phosphate
Step 1 of 1: Bifunctional protein GlmU, gene glmU (SF3810), UniProt Q83IY3, EC 2.7.7.23, 2.3.1.157
  alpha-D-glucosamine 1-phosphate + acetyl-CoA = N-acetyl-alpha-D-glucosamine 1-phosphate + CoA + H(+) [RHEA:13725]
  N-acetyl-alpha-D-glucosamine 1-phosphate + UTP + H(+) = UDP-N-acetyl-alpha-D-glucosamine + diphosphate [RHEA:13509]
  Cofactors: Mg(2+)
  Location: Cytoplasm
  Function: Catalyzes the last two sequential reactions in the de novo biosynthetic pathway for UDP-N-acetylglucosamine (UDP-GlcNAc). The C-terminal domain catalyzes the transfer of acetyl group from acetyl coenzyme A to glucosamine-1-phosphate (GlcN-1-P) to produce N-acetylglucosamine-1-phosphate (GlcNAc-1-P), which is converted into UDP-GlcNAc by the transfer of uridine 5-monophosphate (from uridine 5-triphosphate), a reaction catalyzed by the N-terminal domain.
  Evidence for the pathway: by sequence model
